MNXR170323: reaction in the MetaNetX namespace

Reaction: a 5'-end (5'-triphosphoguanosine)-(purine-ribonucleoside) in mRNA (MNXM1090640) + L-lysyl-[protein] (MNXM1091310) = a 5'-end diphospho-(purine-ribonucleoside) in mRNA (MNXM1090781) + N(epsilon)-GMP-L-lysyl-[protein] (MNXM1090793)
Not balanced or not checked.
Compounds:
- a 5'-end (5'-triphosphoguanosine)-(purine-ribonucleoside) in mRNA (MNXM1090640; rheaG:13407)
- L-lysyl-[protein] (MNXM1091310; rheaG:9752)
- a 5'-end diphospho-(purine-ribonucleoside) in mRNA (MNXM1090781; rheaG:13929)
- N(epsilon)-GMP-L-lysyl-[protein] (MNXM1090793; rheaG:13946)

The same reaction in each source database:
- Rhea 54608: N(epsilon)-GMP-L-lysyl-[protein] + a 5'-end diphospho-(purine-ribonucleoside) in mRNA + 2 H(+) = a 5'-end (5'-triphosphoguanosine)-(purine-ribonucleoside) in mRNA + L-lysyl-[protein]
